SynGO synapse annotation of Arhgap33
Organism: Rattus norvegicus
Type: Gene Ontology causal activity model
Rationale: Figure 4a-d: SNX26 (ARHGAP33) and PSD95 (DLG4) interact through SNX26-PX and -RhoGAP domains. Figure g,h: overexpressed SNX26 (ARHGAP33) co-localized with PSD95 (DLG4) at dendritic spines in cultured hippocampal neurons. Endogenous SNX26 targeted with an antibody showed (reduced) co-localization with PSD95.. Experimental description: M&M: "Immunoprecipitation assays with brain lysates showed that SNX26 bound to PSD-95 in rat brains (Fig. 4F)" antibody: SNX26 (Abcam). Anti-SNX26 mouse antibody was provided by Dr. Tadashi Yamamoto (University of Tokyo).

Annotated activities:
1. activity of Arhgap33 [cell-based assay, confocal microscopy, direct assay, immunodetection assay, over expression analysis: PMID 24003235]
   occurs in: postsynaptic density (part of glutamatergic synapse (part of hippocampal formation)) [PMID 24003235]

Gene products: Arhgap33